# GAP
Organism: Homo sapiens
Source: CellChatDB complex, pathway

Members (4):
1. GJA1, GJA3, GJA5, GJC1